Reaction: S-adenosyl-L-homocysteine + N6-Methyladenine-containing-rRNAs = S-adenosyl-L-methionine + General-rRNA-Substrates + rRNAs
Not balanced or not checked.
Compounds:
- S-adenosyl-L-homocysteine (MNXM1102167; chebi:57856), C14H20N6O5S, charge 0, SMILES NC1=NC=NC2=C1N=CN2[C@@H]1O[C@H](CSCC[C@H]([NH3+])C(=O)[O-])[C@@H](O)[C@H]1O
- N6-Methyladenine-containing-rRNAs (MNXM588006; seedM:cpd29414)
- S-adenosyl-L-methionine (MNXM1363767; chebi:59789), C15H23N6O5S, charge 1, SMILES C[S+](CC[C@H]([NH3+])C(=O)[O-])C[C@H]1O[C@@H](N2C=NC3=C2N=CN=C3N)[C@H](O)[C@@H]1O
- General-rRNA-Substrates (MNXM525837; seedM:cpd29295)
- rRNAs (MNXM681212; seedM:cpd29658)

The same reaction in each source database:
- ModelSEED: S-Adenosyl-L-methionine + General-rRNA-Substrates + rRNAs = S-Adenosyl-homocysteine + N6-Methyladenine-containing-rRNAs

Names: rRNA (adenine-N6-)-methyltransferase; RRNA-ADENINE-N6--METHYLTRANSFERASE-RXN.c
EC numbers: 2.1.1.48 (Transferred entry: 2.1.1.181, 2.1.1.182, 2.1.1.183 and 2.1.1.184)
Source identifiers: ModelSEED rxn28147
MetaNetX MNXR178209
